Polyunsaturated fatty acid biosynthesis in Xenopus tropicalis (Western clawed frog) (Silurana tropicalis)

Class: Lipid metabolism

Member: Very long chain fatty acid elongase 5, gene elovl5, UniProt Q5M8U1, EC 2.3.1.199
  a very-long-chain acyl-CoA + malonyl-CoA + H(+) => a very-long-chain 3-oxoacyl-CoA + CO2 + CoA [RHEA:32727]
  (6Z,9Z,12Z)-octadecatrienoyl-CoA + malonyl-CoA + H(+) => 3-oxo-(8Z,11Z,14Z)-eicosatrienoyl-CoA + CO2 + CoA [RHEA:35379]
  (9Z,12Z,15Z)-octadecatrienoyl-CoA + malonyl-CoA + H(+) => (11Z,14Z,17Z)-3-oxoeicosatrienoyl-CoA + CO2 + CoA [RHEA:36523]
  (9Z)-hexadecenoyl-CoA + malonyl-CoA + H(+) => 3-oxo-(11Z)-octadecenoyl-CoA + CO2 + CoA [RHEA:39675]
  (9Z)-octadecenoyl-CoA + malonyl-CoA + H(+) => 3-oxo-(11Z)-eicosenoyl-CoA + CO2 + CoA [RHEA:36511]
  (11Z)-octadecenoyl-CoA + malonyl-CoA + H(+) => 3-oxo-(13Z)-eicosenoyl-CoA + CO2 + CoA [RHEA:39679]
  (9Z,12Z)-octadecadienoyl-CoA + malonyl-CoA + H(+) => (11Z,14Z)-3-oxoicosa-11,14-dienoyl-CoA + CO2 + CoA [RHEA:36503]
  (6Z,9Z,12Z,15Z)-octadecatetraenoyl-CoA + malonyl-CoA + H(+) => 3-oxo-(8Z,11Z,14Z,17Z)-eicosatetraenoyl-CoA + CO2 + CoA [RHEA:35391]
  (5Z,8Z,11Z,14Z)-eicosatetraenoyl-CoA + malonyl-CoA + H(+) => (7Z,10Z,13Z,16Z)-3-oxodocosatetraenoyl-CoA + CO2 + CoA [RHEA:36475]
  (5Z,8Z,11Z,14Z,17Z)-eicosapentaenoyl-CoA + malonyl-CoA + H(+) => 3-oxo-(7Z,10Z,13Z,16Z,19Z)-docosapentaenoyl-CoA + CO2 + CoA [RHEA:36483]
  Location: Endoplasmic reticulum membrane; Multi-pass membrane protein. Cell projection, dendrite
  Evidence for the pathway: by sequence model
